Regulon: mbx1 regulon
Species: Schizosaccharomyces pombe
Database: Gene Ontology annotations (PomBase)
Regulator gene: SPBC19G7.06, DNA-binding transcription factor, MADS-box Mbx1

Activated targets (1):
- ecm33 (SPAC1705.03c), extracellular leucine-rich repeat domain, receptor L domain-like Ecm33: target of DNA-binding transcription activator activity, RNA polymerase II-specific, direct assay, PMID 20032302
